# Fur regulon

Organism: Escherichia coli str. K-12 substr. MG1655
Source: RegPrecise 3
Regulator type: Transcription factor
Regulation mode: repressor (activator)
Size: 66 genes in 30 operons
Method: comparative genomics reconstruction; positions are relative to the first gene's start codon

Regulated operons:
Operon ydhY-ydhV-ydhW-ydhX-ydhU-ydhT
  Site: TCAAATGATAATAAATATC at -267 (score 4.5)
  ydhY (b1674): oxidoreductase, Fe-S subunit
  ydhV (b1673): aldehyde ferredoxin oxidoreductase
  ydhW (b1672): subunit of oxidoreductase
  ydhX (b1671): 4Fe-4S ferridoxin-type protein
  ydhU (b1670): oxidoreductase, cytochrome b subunit
  ydhT (b1669): subunit of oxidoreductase
Operon ftnA
  Sites: GgTAATGcgttTtATTccC at -127 (score 3.4); GcgttTtATtccCATTcgt at -121 (score 3)
  ftnA (b1905): ferritin
Operon yddA-yddB
  Site: GCTAATGATAACCATTCCC at -4 (score 4.4)
  yddA (b1496): fused predicted multidrug transporter subunits of ABC superfamily: membrane component/ATP-binding component
  yddB (b1495): TonB-dependent receptor
Operon fiu-ybiX
  Sites: GCTTATCAAAATTATTATC at -123 (score 4.4); CAAAATTATTATCACTTTC at -117 (score 4.5)
  fiu (b0805): iron outer membrane transporter
  ybiX (b0804): 2OG-Fe(II) oxygenase
Operon fepA-entD
  Sites: ATTATTGATAACTATTTGC at -184 (score 4.1); GATAACTATTTGCATTTGC at -178 (score 4)
  fepA (b0584): TonB-dependent siderophore receptor FepA
  entD (b0583): enterochelin synthetase, component D (phoshpantetheinyltransferase)
Operon sdiA
  Site: ATAAATGATACTCACTCTC at -38 (score 4.4)
  sdiA (b1916): transcriptional regulator of ftsQAZ gene cluster (LuxR/UhpA family)
Operon fecI-fecR-fecA-fecB-fecC-fecD-fecE
  Sites: TGTAATGATAACCATTCTC at -63 (score 4.7); GATAACCATTCTCATATTA at -57 (score 4.1)
  fecI (b4293): ECF-family RNA polymerase sigma factor fecI
  fecR (b4292): transmembrane signal transducer for ferric citrate transport
  fecA (b4291): Iron(III) dicitrate outer membrane transporter precursor protein FecA
  fecB (b4290): iron(III) dicitrate-binding periplasmic protein
  fecC (b4289): Iron(III) dicitrate transport system permease protein FecC
  fecD (b4288): Iron(III) dicitrate transport system permease protein FecD
  fecE (b4287): Iron(III) dicitrate transport ATP-binding protein FecE
Operon yncD
  Site: GGGAATGGTAATCATTATT at -157 (score 4.7)
  yncD (b1451): TonB-dependent siderophore outer membrane receptor
Operon fepD-fepG-fepC
  Sites: GATAACGATAATTAATTTC at -37 (score 4.8); GATAATTAATTTCATTATC at -31 (score 4.9)
  fepD (b0590): iron-enterobactin (enterochelin) ABC transporter membrane protein
  fepG (b0589): iron-enterobactin (enterochelin) ABC transporter membrane protein
  fepC (b0588): iron-enterobactin (enterochelin) ABC transport ATPase
Operon feoA-feoB-yhgG
  Sites: GcTgATagaAAcCATTcTC at -138 (score 3.4); AGAAACCATTCTCATTATC at -132 (score 4.5)
  feoA (b3408): ferrous iron transport protein A
  feoB (b3409): ferrous iron transport protein B
  yhgG (b3410): ferrous iron transport protein C
Operon ybdA
  Sites: GATAATGAAATTAATTATC at -98 (score 4.8); GAAATTAATTATCGTTATC at -92 (score 4.9)
  ybdA (b0591): enterobactin exporter EntS, MFS family
Operon fepB
  Site: GAAAATGAGAAGCATTATT at -230 (score 4.7)
  fepB (b0592): ferric enterobactin (enterochelin) binding protein; periplasmic component
Operon fhuA-fhuC-fhuD-fhuB
  Sites: CTTTATAATAATCATTCTC at -57 (score 4.4); AATAATCATTCTCGTTTAC at -51 (score 4.5)
  fhuA (b0150): TonB-dependent siderophore receptor
  fhuC (b0151): iron-hydroxamate transporter ATP-binding subunit
  fhuD (b0152): iron-hydroxamate transporter substrate-binding subunit
  fhuB (b0153): iron-hydroxamate transporter permease subunit
Operon yjjZ
  Sites: GCAAATGATAAAAATTATC at -60 (score 4.4); GATATTGGTTATCATTATC at -37 (score 5.2)
  yjjZ (b4567): putative membrane protein
Operon sufA-sufB-sufC-sufD-sufS-sufE
  Sites: TGAACTGATAATCATTATC at -65 (score 4.4); GATAATCATTATCACTAAC at -59 (score 5.1)
  sufA (b1684): scaffold protein for iron-sulfur cluster assembly
  sufB (b1683): FeS assembly protein
  sufC (b1682): FeS assembly ATPase
  sufD (b1681): FeS assembly protein
  sufS (b1680): Selenocysteine lyase
  sufE (b1679): cysteine desulfuration protein
Operon fhuF
  Sites: GATAATGATAACCAATATC at -122 (score 5.1); GATAATTTTTATCATTTGC at -99 (score 4.5); AGCAATCATTATCATTTAG at -34 (score 4)
  fhuF (b4367): ferric iron reductase involved in ferric hydroximate transport
Operon gpmA
  Sites: TATAATGAGAATTATTATC at -47 (score 5); GAGAATTATTATCATTAAA at -41 (score 4.7)
  gpmA (b0755): phosphoglyceromutase 1
Operon hemP
  Sites: AATATTGATAATAAGAATC at -47 (score 4.1); GATAATAAGAATCATTGTT at -41 (score 4.6)
  hemP (b1705): hemin uptake protein
Operon yhhY
  Sites: GACAATAATAATCATTCTC at -119 (score 4.9); AATAATCATTCTCATTCGC at -113 (score 4.7)
  yhhY (b3441): GCN5-related N-acetyltransferase
Operon bfd-bfr
  Sites: tgaAATaAgAActATTtTC at -51 (score 3.9); aAgAActATttTCATTtat at -45 (score 3.9)
  bfd (b3337): bacterioferritin-associated ferredoxin
  bfr (b3336): bacterioferrin
Operon yncE
  Site: AATAATGATTACCATTCCC at -103 (score 4.6)
  yncE (b1452): putative receptor, ATP binding
Operon sodA
  Sites: GGCATTGATAATCATTTTC at -99 (score 4.7); GATAATCATTTTCAATATC at -93 (score 5)
  sodA (b3908): manganese/iron superoxide dismutase
Operon entC-entE-entB-entA-ybdB
  Sites: AATAATGCTTCTCATTTTC at -163 (score 4.6); ATAAATGATAATCATTATT at -48 (score 5)
  entC (b0593): isochorismate synthetase, siderophore biosynthesis
  entE (b0594): 2,3-dihydroxybenzoate-AMP ligase component of enterobactin synthase complex
  entB (b0595): enterobactin synthetase component B (isochorismatase)
  entA (b0596): 2,3-dihydro-2,3-dihydroxybenzoate dehydrogenase, enterochelin biosynthesis
  ybdB (b0597): putative protein PaaI, possibly involved in aromatic compounds catabolism
Operon mntH
  Sites: GAATTTGATAATCATTCTC at -68 (score 4.7); GATAATCATTCTCGTTTGG at -62 (score 4.2)
  mntH (b2392): Mn2+/Fe2+ transporter, NRAMP family
Operon fur
  Site: TATAATGATACGCATTATC at -83 (score 4.9)
  fur (b0683): ferric uptake transcription regulator
Operon oppA-oppB-oppC-oppD-oppF
  Site: GGTAATGAGAATAATTAAC at -245 (score 4.7)
  oppA (b1243): oligopeptide ABC transporter; periplasmic binding protein
  oppB (b1244): oligopeptide ABC transporter, permease protein
  oppC (b1245): oligopeptide ABC transporter, permease protein
  oppD (b1246): oligopeptide ABC transporter, ATP-binding protein
  oppF (b1247): oligopeptide ABC transporter, ATP-binding protein
Operon yqjH
  Sites: ATGATTAACAATCATTATC at -71 (score 4.2); AACAATCATTATCATTTGC at -65 (score 4.6)
  yqjH (b3070): FAD-binding 9, siderophore-interacting domain protein
Operon cirA
  Sites: TGGATTGATAATTGTTATC at -201 (score 4.3); GATAATTGTTATCGTTTGC at -195 (score 4.4)
  cirA (b2155): TonB-dependent ferric iron-catecholate receptor
Operon exbB-exbD
  Site: AGTAATGAGAACGACTATC at -82 (score 4.1)
  exbB (b3006): TonB-dependent siderophore transporter component ExbB
  exbD (b3005): TonB-dependent siderophore transporter component ExbD
Operon uof
  Site: TATAATGATACGCATTATC at -4 (score 4.9)
  uof (b4637): ryhB-regulated fur leader peptide

Biological process: Iron homeostasis
Effector: Iron ion, (Fe2+)
Regulator family: FUR
Regulator locus tag: b0683
Regulog: Fur - Enterobacteriales
